Curated chemical-gene interactions, Comparative Toxicogenomics Database
Organism: Homo sapiens

The compound results in increased activity of protein:
- PARP1, PARP10, PARP12, PARP14, TIPARP (PMID 33051211)

Compound: SBI-797812 (MeSH C000718572)
